Pathway figure: Dendritic cells initiate T cell immunity in the lymph nodes
Paper: Targeted Immunomodulation Using Antigen-Conjugated Nanoparticles. Derrick P. McCarthy, et al. Wiley Interdiscip Rev Nanomed Nanobiotechnol. ;6(3):298-315. PMC3988238, FIGURE 1
Text mining of the figure suggests these Homo sapiens genes: GATA3, STAT6, STAT4, FOXP3, CD28, CD40, CD80, STAT3

Caption: Dendritic cells initiate T cell immunity in the lymph nodes. A mature DC encounters antigen in the lymph nodes where it processes and cross-presents the antigen in the context of peptide/MHC molecules to T cells. A T cell bearing a receptor (TCR) of cognate specificity to the presented peptide/MHC is induced by TCR stimulation (signal 1) to express CD40L, leading to activation of the DC through CD40 engagement. DC activation results in increased costimulation to the T cell through the B7/C28 pathway (signal 2). TCR stimulation in the presence of CD28 signaling results in T cell activation, IL-2 dependent proliferation, and differentiation into an effector T cell. The cytokine milieu directs T cell differentiation along one of the helper T cell (TH) lineages.
